# 3-Phosphonopyruvate + H2O <=> Pyruvate + Orthophosphate
KEGG reaction R08200

Equation:
3-Phosphonopyruvate + H2O <=> Pyruvate + Orthophosphate

Compounds:
- H2O (C00001, H2O)
- Orthophosphate (C00009, H3PO4)
- Pyruvate (C00022, C3H4O3)
- 3-Phosphonopyruvate (C02798, C3H5O6P)

Substrate-product pairs:
- Pyruvate / 3-Phosphonopyruvate (RC02147)

Pathways:
- Phosphonate and phosphinate metabolism (map00440)
- Metabolic pathways (map01100)

Enzymes:
- phosphonopyruvate hydrolase (EC 3.11.1.3)

Orthologs:
- phosphonopyruvate hydrolase (pphA, K19669)

Cross-references:
- RHEA: 16676
